Colonization Resistance of Symbionts in Their Insect Hosts
Colonization Resistance of Symbionts in Their Insect Hosts. Zhengyan Wang, et al. Insects. 2023 Jul;14(7):594. PMC10380809, F1

Signaling network of the insect immune system to modulate AMP and ROS production in the midgut of Drosophila melanogaster in the presence of a low microbial load (A) and a high microbial load (B). Red lines and green lines indicate active pathways, where the green lines indicate activation and the red lines indicate inhibition. The thickness of the line indicates the strength of the signal. AMPs, antimicrobial peptides; Atf2, activating transcription factor 2; CanB, calcineurin B; Cad99c, cadherin 99c; DAP-PGN, diaminopimelic acid-type peptidoglycan; Duox, dual oxidase; Gαq, G protein αq subunit; GPCR, G-protein-coupled receptor; IKK, IκB kinase; IMD, immune deficiency; IP3, inositol 1,4,5-trisphosphate; MEKK1, MAPK and ERK kinase 1; MKK3, MAPK kinase 3; Mkp3, MAP kinase phosphatase-3; p38, p38 mitogen-activated protein kinase pathway; PGRPs, peptidoglycan recognition proteins; PIMS/Pirk, PGRP-LC-interacting inhibitors of IMD signaling; PKC, protein kinase C; PLCβ, phospholipase C-β; PM, peritrophic matrix; ROS, reactive oxygen species; TAK1, transforming growth factor-β-activated kinase 1.

Possible Drosophila melanogaster genes, matched automatically to the figure's text: dap, Tak1, imd, Low, PGRP-LC, CanB, Mkp3, Duox
